Reaction: (2S)-3-sulfolactate (MNXM90148) + phosphate (MNXM9) = L-sulfolactyl phosphate (MNXM91223) + H2O (WATER)
Not balanced or not checked.

The same reaction in each source database:
- BiGG: Phosphate + Sl  L c = H2O H2O + L-sulfolactyl phosphate
- ModelSEED: H2O + L-sulfolactyl phosphate = Phosphate + L-sulfolactate

Names: 2-phosphosulfolactate phosphatase; PSLP

Source identifiers: BiGG PSLP, ModelSEED rxn10592
MetaNetX MNXR103258
